Pathway: 1,4-dihydroxy-2-naphthoate biosynthesis
Organism: Mycobacterium leprae (strain Br4923)

Class: Quinol/quinone metabolism

Sub-pathway: 1,4-dihydroxy-2-naphthoate from chorismate
Step 2 of 7: 2-succinyl-5-enolpyruvyl-6-hydroxy-3-cyclohexene-1-carboxylate synthase, gene menD (MLBr02270), UniProt B8ZSY2, EC 2.2.1.9
  isochorismate + 2-oxoglutarate + H(+) = 5-enolpyruvoyl-6-hydroxy-2-succinyl-cyclohex-3-ene-1-carboxylate + CO2 [RHEA:25593]
  Cofactors: Mg(2+), Mn(2+), thiamine diphosphate
  Function: Catalyzes the thiamine diphosphate-dependent decarboxylation of 2-oxoglutarate and the subsequent addition of the resulting succinic semialdehyde-thiamine pyrophosphate anion to isochorismate to yield 2-succinyl-5-enolpyruvyl-6-hydroxy-3-cyclohexene-1-carboxylate (SEPHCHC).
  Evidence for the pathway: by sequence model
